Tmsb15b2 (MGI:MGI:3843061)
Organism: Mus musculus
Type: Gene Ontology causal activity model

Annotated activities:
- Tmsb15b2 has actin monomer binding [direct assay: PMID 19233202]
- Tmsb15b2 has actin monomer sequestering activity [direct assay: PMID 19233202]
- Tmsb15b2 acts causally upstream of or within negative regulation of actin filament polymerization [direct assay: PMID 19233202]
- Tmsb15b2 acts causally upstream of or within negative regulation of stress fiber assembly [direct assay: PMID 19233202]
Other statements:
- Tmsb15b2 (located in stress fiber) [direct assay: PMID 19233202]
- Tmsb15b2 (part of filamentous actin) [direct assay: PMID 19233202]